RHEA:14761: serine C-palmitoyltransferase

Enzyme classification: EC 2.3.1.50, serine C-palmitoyltransferase
Equation: L-serine + hexadecanoyl-CoA + H(+) = 3-oxosphinganine + CO2 + CoA
Participants:
- L-serine [L-serine zwitterion]: CHEBI:33384; formula C3H7NO3, charge 0; SMILES [NH3+][C@@H](CO)C(=O)[O-]
- hexadecanoyl-CoA [palmitoyl-CoA(4−)]: CHEBI:57379; formula C37H62N7O17P3S, charge -4; SMILES CCCCCCCCCCCCCCCC(=O)SCCNC(=O)CCNC(=O)[C@H](O)C(C)(C)COP(=O)([O-])OP(=O)([O-])OC[C@H]1O[C@@H](n2cnc3c(N)ncnc32)[C@H](O)[C@@H]1OP(=O)([O-])[O-]
- H(+) [hydron]: CHEBI:15378; formula H, charge 1; SMILES [H+]
- 3-oxosphinganine [3-dehydrosphinganinium(1+)]: CHEBI:58299; formula C18H38NO2, charge 1; SMILES CCCCCCCCCCCCCCCC(=O)[C@@H]([NH3+])CO
- CO2 [carbon dioxide]: CHEBI:16526; formula CO2, charge 0; SMILES O=C=O
- CoA [coenzyme A(4−)]: CHEBI:57287; formula C21H32N7O16P3S, charge -4; SMILES CC(C)(COP(=O)([O-])OP(=O)([O-])OC[C@H]1O[C@@H](n2cnc3c(N)ncnc32)[C@H](O)[C@@H]1OP(=O)([O-])[O-])[C@@H](O)C(=O)NCCC(=O)NCCS
Reaction SMILES (left to right): [NH3+][C@@H](CO)C(=O)[O-].CCCCCCCCCCCCCCCC(=O)SCCNC(=O)CCNC(=O)[C@H](O)C(C)(C)COP(=O)([O-])OP(=O)([O-])OC[C@H]1O[C@@H](N2C=NC3=C2N=CN=C3N)[C@H](O)[C@@H]1OP(=O)([O-])[O-].[H+]>>CCCCCCCCCCCCCCCC(=O)[C@@H]([NH3+])CO.O=C=O.CC(C)(COP(=O)([O-])OP(=O)([O-])OC[C@H]1O[C@@H](N2C=NC3=C2N=CN=C3N)[C@H](O)[C@@H]1OP(=O)([O-])[O-])[C@@H](O)C(=O)NCCC(=O)NCCS
Status: approved, chemically balanced.
Gene Ontology function: GO:0004758 serine C-palmitoyltransferase activity
Cross-references: MetaCyc SERINE-C-PALMITOYLTRANSFERASE-RXN; KEGG R01281

Enzymes curated in Swiss-Prot (40 proteins, 21 organisms):
- Bacteriovorax stolpii (Bdellovibrio stolpii): spt, Serine palmitoyltransferase (A7BFV8; physiological direction left-to-right; experimental; PMID:17557831)
- Caulobacter vibrioides (strain NA1000 / CB15N) (Caulobacter crescentus): spt, Serine palmitoyltransferase (A0A0H3C7E9; physiological direction left-to-right; experimental; PMID:34969973)
- Homo sapiens (Human): SPTLC1, Serine palmitoyltransferase 1 (O15269; physiological direction left-to-right; experimental; PMID:19416851); SPTLC2, Serine palmitoyltransferase 2 (O15270; experimental; PMID:19416851); SPTLC3, Serine palmitoyltransferase 3 (Q9NUV7; physiological direction left-to-right; experimental; PMID:17023427, PMID:19416851, PMID:19648650)
- Saccharomyces cerevisiae (strain ATCC 204508 / S288c) (Baker's yeast): LCB1, Serine palmitoyltransferase 1 (P25045; experimental; PMID:10713067, PMID:11781309, PMID:15485854, PMID:8058731); LCB2, Serine palmitoyltransferase 2 (P40970; experimental; PMID:10713067, PMID:11781309, PMID:15485854, PMID:8058731, PMID:8063782)
- Sphingobacterium multivorum: spt, Serine palmitoyltransferase (A7BFV6; physiological direction left-to-right; experimental; PMID:17557831)
- Sphingobacterium spiritivorum (Flavobacterium spiritivorum): spt, Serine palmitoyltransferase (A7BFV7; physiological direction left-to-right; experimental; PMID:17557831)
- Sphingomonas paucimobilis (Pseudomonas paucimobilis): spt, Serine palmitoyltransferase (Q93UV0; physiological direction left-to-right; experimental; PMID:11279212, PMID:17557831, PMID:17559874, PMID:19376777)
- Arabidopsis thaliana (Mouse-ear cress): LCB1, Long chain base biosynthesis protein 1 (Q94IB8); LCB2a, Long chain base biosynthesis protein 2a (Q9LSZ9; curator inference; PMID:11726713); LCB2b, Long chain base biosynthesis protein 2b (Q9M304; curator inference; PMID:18208516)
- Bacteroides ovatus (strain ATCC 8483 / DSM 1896 / JCM 5824 / BCRC 10623 / CCUG 4943 / NCTC 11153): spt, Serine palmitoyltransferase (A7LXM2; physiological direction left-to-right; by similarity)
- Bacteroides thetaiotaomicron (strain ATCC 29148 / DSM 2079 / JCM 5827 / CCUG 10774 / NCTC 10582 / VPI-5482 / E50): spt, Serine palmitoyltransferase (Q8A9E5; physiological direction left-to-right; curator inference; PMID:35667415)
- Bos taurus (Bovine): SPTLC1, Serine palmitoyltransferase 1 (Q3MHG1; physiological direction left-to-right; by similarity)
- Caenorhabditis elegans: sptl-1, Serine palmitoyltransferase 1 (P91079); sptl-2, Serine palmitoyltransferase 2 (Q20375); sptl-3, Serine palmitoyltransferase 3 (Q9XVI6)
- Cricetulus griseus (Chinese hamster) (Cricetulus barabensis griseus): SPTLC2, Serine palmitoyltransferase 2 (O54694; physiological direction left-to-right; by similarity); SPTLC1, Serine palmitoyltransferase 1 (O54695; physiological direction left-to-right; by similarity)
- Dictyostelium discoideum (Social amoeba): sptB, Serine palmitoyltransferase 2 (Q54EX5); sptA, Serine palmitoyltransferase 1 (Q55FL5)
- Kluyveromyces lactis (strain ATCC 8585 / CBS 2359 / DSM 70799 / NBRC 1267 / NRRL Y-1140 / WM37) (Yeast) (Candida sphaerica): LCB2, Serine palmitoyltransferase 2 (P48241)
- Macaca fascicularis (Crab-eating macaque) (Cynomolgus monkey): SPTLC1, Serine palmitoyltransferase 1 (Q60HD1; physiological direction left-to-right; by similarity)
- Mus musculus (Mouse): Sptlc1, Serine palmitoyltransferase 1 (O35704; physiological direction left-to-right; by similarity); Sptlc2, Serine palmitoyltransferase 2 (P97363; physiological direction left-to-right; by similarity); Sptlc3, Serine palmitoyltransferase 3 (Q8BG54; physiological direction left-to-right; by similarity)
- Oryza sativa subsp. japonica (Rice): Os03g0252800, Long chain base biosynthesis protein 1a (Q10P01); Os11g0516000, Long chain base biosynthesis protein 2a (Q2R3K3); Os01g0928800, Long chain base biosynthesis protein 2d (Q5JK39); Os02g0806900, Long chain base biosynthesis protein 1b (Q6K8E7); Os10g0189600, Long chain base biosynthesis protein 1c (Q7G4P2); Os01g0928700, Long chain base biosynthesis protein 2c (Q8RYL0); Os01g0928600, Long chain base biosynthesis protein 2b (Q8RYL1)
- Pongo abelii (Sumatran orangutan) (Pongo pygmaeus abelii): SPTLC1, Serine palmitoyltransferase 1 (Q5R9T5; physiological direction left-to-right; by similarity)
- Rattus norvegicus (Rat): Sptlc1, Serine palmitoyltransferase 1 (D4A2H2; physiological direction left-to-right; by similarity); Sptlc2, Serine palmitoyltransferase 2 (Q3B7D2; physiological direction left-to-right; by similarity)
- Schizosaccharomyces pombe (strain 972 / ATCC 24843) (Fission yeast): lcb1, Serine palmitoyltransferase 1 (O59682; by similarity); lcb2, Serine palmitoyltransferase 2 (Q09925)

Literature: PMID:12531548, PMID:8058731, PMID:11279212, PMID:12686119, PMID:19416851, PMID:19376777, PMID:11781309, PMID:34969973
